TTBK2 (Homo sapiens): relations recorded in PhosphoSitePlus

TTBK2 controls phosphorylation of CEP83 [PMID 23911959, 31455668]; KIF2A [PMID 21983960, 23186163, 26323690, 27251275]; SV2A [PMID 19690332, 21983960, 24782546, 25673844].